A biochemical reaction

Equation:
trans,trans-Farnesyl diphosphate <=> 7-epi-alpha-Selinene + Diphosphate

Compounds:
Diphosphate (C00013, H4P2O7)
trans,trans-Farnesyl diphosphate (C00448, C15H28O7P2)
7-epi-alpha-Selinene (C20159, C15H24)

Substrate-product pairs:
trans,trans-Farnesyl diphosphate / 7-epi-alpha-Selinene (RC02696)

Pathways:
Sesquiterpenoid and triterpenoid biosynthesis (map00909)

The reaction described above: (2E,6E)-farnesyl-diphosphate diphosphate-lyase (7-epi-alpha-selinene-forming)
KEGG reaction R09886

Enzymes:
7-epi-alpha-selinene synthase (EC 4.2.3.86)

Orthologs:
valencene/7-epi-alpha-selinene synthase (TPS1, K14181)

Cross-references:
RHEA: 30386
